LINC00486 (Homo sapiens): relations recorded in Comparative Toxicogenomics Database

LINC00486 is affected by aflatoxin B1 [PMID 27153756]; benzo[a]pyrene [PMID 27901495]; benzo[e]pyrene [PMID 30157460]; methapyrilene [PMID 30157460]; valproic acid [PMID 29154799].